Relations of Homo sapiens BEX2 in Comparative Toxicogenomics Database, through Pathway Commons
This database curates links between chemicals and genes. Its gene-to-gene pairs are inferred by rule, often only because both genes are linked to the same chemical, so the cited papers may not show a direct effect.

BEX2 has its expression controlled by DLGAP1-AS2 [PMID 33656867]; NOG [PMID 27188386]; TGFB1 [PMID 30165855].
BEX2 is affected by 1,1,1-Trichloro-2-(o-chlorophenyl)-2-(p-chlorophenyl)ethane [PMID 18204070]; 17beta-estradiol [PMID 23019147, 30165855]; 2-methylcholine [PMID 21179406]; 3,3',4,4'-tetrachlorobiphenyl [PMID 20638727]; BKM120 [PMID 36139627]; Copper [PMID 20971185]; Enterolactone [PMID 19167446]; Lactic Acid [PMID 30851411]; Licochalcone B [PMID 33647349]; N(alpha)-methyl-L-tryptophan [PMID 31054353]; Zinc deficiency [PMID 18593933]; aldehyde [PMID 25014914]; aristolochic acid A [PMID 33212167]; benzo[a]pyrene [PMID 27901495]; bis(2-chloroethyl) sulfide [PMID 25102026]; bisphenol A [PMID 25912373, 30903817, 32145629]; boron nitride [PMID 30644070]; butanal [PMID 26079696]; copper(II) oxide [PMID 22077320]; copper(II) sulfate [PMID 19549813]; coumestrol [PMID 19167446]; crocidolite asbestos [PMID 18687144]; cyclosporin A [PMID 19159671, 25562108, 27989131]; dorsomorphin [PMID 27188386]; fonofos [PMID 22847954].
BEX2 is affected by hexadecanoic acid [PMID 32347412]; paracetamol [PMID 21420995, 33387578]; parathion [PMID 22847954]; pentanal [PMID 26079696]; propanal [PMID 26079696]; sodium arsenite [PMID 34032870, 37682722]; sotorasib [PMID 36139627]; temozolomide [PMID 31758290]; terbufos [PMID 22847954]; testosterone [PMID 33359661]; thapsigargin [PMID 29453283]; trametinib [PMID 36139627]; trichostatin A [PMID 26272509, 27188386]; tris(2-butoxyethyl) phosphate [PMID 29024780]; tungsten molecular entity [PMID 28666766]; tunicamycin [PMID 29453283]; valproic acid [PMID 23179753, 25979313, 26272509, 27188386, 28001369, 29154799].